Pathway figure: WNT/Beta-catenin signaling pathway
Paper: The temporal specific role of WNT/β-catenin signaling during myogenesis. Akiko Suzuki, et al. J Nat Sci. ;1(8):e143. PMC4499510, F1
Automatic matches of the figure's words to Homo sapiens gene names (unchecked): APC, GSK3B, TNKS, CTNNB1, LRP6, LRP5

Caption: WNT/β-catenin signaling pathway. In the absence of WNT ligands, β-catenin is incorporated into a destruction complex containing AXIN, adenomatous polyposis coli (APC) and the serine-threonine kinase glycogen synthase kinase-3 (GSK3β). The destruction complex phosphorylates β-catenin and leads it to be degraded by the proteasome. In the presence of WNT ligands, WNT ligands bind to a Frizzled receptor (FZD) and the low-density lipoprotein receptor-related protein 5/6 (LRP5/6). The destruction complex is inactivated, and then β-catenin can be stabilized and translocate into the nucleus. Increased nuclear β-catenin interacts with transcriptional co-activators such as members of the T-cell factor/Lymphocyte-enhancement factor-1 (TCF/LEF-1) family and regulates transcription of target genes.
